# (GalNAc)1 (GlcA)2 (S)1
KEGG glycan G08326

## Properties
  Mass: 653.5
  Composition: (GalNAc)1 (GlcA)2 (S)1

## Cross-references
  CCSD
  GlyTouCan: G03934EZ
  JCGGDB: JCGG-STR013909
